# STK26
Organism: Homo sapiens
Identifier: Q9P289
Protein name: Serine/threonine-protein kinase 26

Regulation collected from pathway and interaction resources:
STK26 (Serine/threonine-protein kinase 26) acts on STK26 [HINT, Lit-BM-17, dbPTM, iPTMnet; PMID 11741893, 20730082, 23434407, 25642822, 34086472, 18691976, 19369195]
Signalling regulators without a cited paper, each acts on STK26: PRKACA [PhosphoSite, iPTMnet]
FOXP3 (Forkhead box protein P3) regulates transcription of STK26 [HTRIdb; PMID 20554955]
Phosphorylation at Thr178 by STK26 [HPRD, RLIMS-P; PMID 15037601, 18691976, 19651622]; PRKACA [PhosphoSite]
Binding partners, no direction known: CAB39 [DIP, HINT, IntAct, Lit-BM-17; PMID 23434407, 21423148]; CTTNBP2NL [HINT, IntAct; PMID 18782753, 32707033, 35271311]; GOLGA2 [HINT, IntAct; PMID 15037601, 32707033, 35271311, 32296183]; STRIP1 [HINT, IntAct; PMID 18782753, 32707033, 35271311]

Intercellular roles and location: intracellular, receptor